lingo1a (ZFIN:ZDB-GENE-080327-16)
GO-CAM causal activity model. Organism: Danio rerio.

Annotated activities:
- lingo1a acts causally upstream of or within axon regeneration [PMID 19962310]
- lingo1a has protein binding [PMID 19765300]